dTDP-beta-L-evernosamine (cpd31332) in ModelSEED biochemistry

formula C18H30N3O13P2, charge -1, mass 559.1332; SMILES CO[C@H]1[C@H](C)O[C@H](OP(=O)([O-])OP(=O)([O-])OC[C@H]2O[C@@H](n3cc(C)c(=O)[nH]c3=O)C[C@@H]2O)C[C@]1(C)[NH3+]; InChIKey QEQCMOGEDCECSI-JGQKHYKVSA-M

Synonyms: dTDP-3-amino-2,3,6-trideoxy-3-C-methyl-4-O-methyl-beta-L-arabino-hexopyranose

KEGG C20765; MetaCyc CPD-16433; ChEBI 77144

Formed in:
- S-Adenosyl-L-methionine + dTDP-L-epivancosamine <=> S-Adenosyl-homocysteine + H+ + dTDP-beta-L-evernosamine (rxn44047)
Consumed in:
- NADPH + O2 + dTDP-beta-L-evernosamine => H2O + NADP + dTDP-N-hydroxy-beta-L-evernosamine (rxn40406, EC 1.14.13.187)
- 2 NADPH + 2 O2 + H+ + dTDP-beta-L-evernosamine => 3 H2O + 2 NADP + dTDP-2,3,6-trideoxy-3-C-methyl-4-O-methyl-3-nitroso-beta-L-arabino-hexopyranose (rxn40408, EC 1.14.13.187)